Reactions recorded in ECMDB (Escherichia coli K-12 MG1655)

D-Allose + Adenosine triphosphate + Water => D-Allose + ADP + Phosphate + Hydrogen ion; enzyme: abc-42-cplx
Adenosine triphosphate + Cob(I)alamin + Water => ADP + Phosphate + Cob(I)alamin + Hydrogen ion; enzyme: abc-5-cplx
Taurine + Adenosine triphosphate + Water => Taurine + ADP + Phosphate + Hydrogen ion; enzyme: abc-64-cplx
Adenosine triphosphate + Thiosulfate + Water => ADP + Phosphate + Thiosulfate + Hydrogen ion; enzyme: abc-70-cplx
Sulfate + Water + Adenosine triphosphate => Sulfate + Phosphate + ADP + Hydrogen ion; enzyme: abc-70-cplx
selenate + Water + Adenosine triphosphate => selenate + ADP + Phosphate + Hydrogen ion; enzyme: abc-70-cplx
Selenite + Water + Adenosine triphosphate => Selenite + ADP + Phosphate + Hydrogen ion; enzyme: abc-70-cplx
Adenosine triphosphate + Thiosulfate + Water => ADP + Phosphate + Thiosulfate + Hydrogen ion; enzyme: abc-7-cplx
Sulfate + Water + Adenosine triphosphate => Sulfate + Phosphate + ADP + Hydrogen ion; enzyme: abc-7-cplx
selenate + Water + Adenosine triphosphate => selenate + ADP + Phosphate + Hydrogen ion; enzyme: abc-7-cplx
Selenite + Water + Adenosine triphosphate => Selenite + ADP + Phosphate + Hydrogen ion; enzyme: abc-7-cplx
Adenosine triphosphate + a dipeptide + Water => ADP + Phosphate + a dipeptide + Hydrogen ion; enzyme: abc-8-cplx
Adenosine triphosphate + Fe(III)dicitrate + Water => ADP + Phosphate + Fe(III)dicitrate + Hydrogen ion; enzyme: abc-9-cplx
Acetoacetic acid + Acetyl-CoA <=> Acetoacetyl-CoA + Acetic acid; enzyme: acetoacetyl-coa-transfer-cplx
(R)-2,3-Dihydroxy-isovalerate + NADP <=> (S)-2-acetolactate + NADPH + Hydrogen ion; enzyme: cplx0-7643
(R) 2,3-Dihydroxy-3-methylvalerate + NADP <=> Hydrogen ion + 2-Aceto-2-hydroxy-butyrate + NADPH; enzyme: cplx0-7643
Hydrogen ion + Pyruvic acid <=> (S)-2-acetolactate + Carbon dioxide; enzyme: acetolactsyniii-cplx
Hydrogen ion + Pyruvic acid <=> (S)-2-acetolactate + Carbon dioxide; enzyme: acetolactsynii-cplx
Hydrogen ion + Pyruvic acid <=> (S)-2-acetolactate + Carbon dioxide; enzyme: acetolactsyni-cplx
Acetyl-CoA <=> Acetoacetyl-CoA + Coenzyme A; enzyme: acetyl-coa-acetyltransfer-cplx
Adenosine triphosphate + Acetyl-CoA + Hydrogen carbonate => Hydrogen ion + Malonyl-CoA + Phosphate + ADP; enzyme: acetyl-coa-carboxylmulti-cplx
Water + an acetic ester => an alcohol + Acetic acid + Hydrogen ion; enzyme: eg11101-monomer
N-acetyl-L-glutamate + Adenosine triphosphate => N-Acetyl-L-glutamyl 5-phosphate + ADP; enzyme: acetylglutkin-cplx
N-Acetylornithine + Water => Ornithine + Acetic acid; enzyme: acetylorndeacet-cplx
Water + a phosphate monoester <=> an alcohol + Phosphate; enzyme: apha-cplx
an acyl-CoA + Water => Coenzyme A + a carboxylate + Hydrogen ion; enzyme: thioesterii-cplx
an acyl-CoA + Water => Coenzyme A + a carboxylate + Hydrogen ion; enzyme: eg11121-monomer
a 2,3,4-saturated fatty acid + Coenzyme A + Adenosine triphosphate => a 2,3,4-saturated fatty acyl CoA + Pyrophosphate + Adenosine monophosphate; enzyme: cplx0-1669
a 2,3,4-saturated fatty acid + Coenzyme A + Adenosine triphosphate => a 2,3,4-saturated fatty acyl CoA + Pyrophosphate + Adenosine monophosphate; enzyme: acylcoasyn-cplx
Water + Adenine => Ammonia + Hypoxanthine (R01244; PMID 22102590); enzyme: cplx0-1683
Pyrophosphate + Adenosine monophosphate <= Phosphoribosyl pyrophosphate + Adenine; enzyme: adenpribosyltran-cplx
L-Aspartic acid + Inosinic acid + Guanosine triphosphate => Hydrogen ion + adenylo-succinate + Phosphate + Guanosine diphosphate; enzyme: adenylosuccinate-syn-dimer
Adenosine phosphosulfate + Adenosine triphosphate => Hydrogen ion + Phosphoadenosine phosphosulfate + ADP; enzyme: adenylylsulfkin-cplx
an ADP-sugar + Water => Adenosine monophosphate + an α-D-aldose-1-phosphate; enzyme: cplx0-1221
an ADP-sugar + Water => Adenosine monophosphate + an α-D-aldose-1-phosphate; enzyme: cplx0-3721
Adenosine diphosphate ribose + Water => Hydrogen ion + Adenosine monophosphate + D-Ribose-5-phosphate; enzyme: cplx0-3721
Water + Agmatine => Urea + Putrescine; enzyme: agmatin-cplx
SAICAR => Fumaric acid + AICAR (R04559); enzyme: cplx0-7959
adenylo-succinate => Fumaric acid + Adenosine monophosphate; enzyme: cplx0-7959
Glycine + Acetyl-CoA <=> Hydrogen ion + L-2-Amino-3-oxobutanoic acid + Coenzyme A; enzyme: akblig-cplx
3-chloro-D-alanine + thioglycolate <=> Hydrogen ion + S-Carboxymethyl-D-cysteine + Chloride; enzyme: dcysdesulf-cplx
Hydrogen ion + Allantoic acid + Water => S-ureidoglycine + Ammonia + Carbon dioxide; enzyme: cplx-7524
S-allantoin + Water => Hydrogen ion + Allantoic acid; enzyme: cplx-64
Water + Melibiose => D-Galactose + b-D-Glucose; enzyme: alphagalactosid-cplx
an aliphatic amine + Water + Oxygen => an aldehyde + Ammonia + Hydrogen peroxide + Hydrogen ion; enzyme: amineoxid-cplx
a primary amine + Water + Oxygen => an aldehyde + Ammonia + Hydrogen peroxide; enzyme: amineoxid-cplx
4-Aminobutyraldehyde + NAD + Water => gamma-Aminobutyric acid + NADH + Hydrogen ion; enzyme: cplx0-3641
Water + Adenosine monophosphate => D-Ribose-5-phosphate + Adenine; enzyme: amp-nucleosid-cplx
L-arabinose <=> L-Ribulose; enzyme: arabisom-cplx
L-Aspartic acid + Citrulline + Adenosine triphosphate => Hydrogen ion + L-arginino-succinate + Pyrophosphate + Adenosine monophosphate; enzyme: cplx0-238
L-Aspartic acid + Adenosine triphosphate => L-Aspartyl-4-phosphate + ADP; enzyme: aspkiniii-cplx
L-Aspartic acid + Adenosine triphosphate => L-Aspartyl-4-phosphate + ADP; enzyme: aspkiniihomoserdehydrogii-cplx
NAD(P)+ + L-Homoserine <= NAD(P)H + L-Aspartate-semialdehyde + Hydrogen ion; enzyme: aspkiniihomoserdehydrogii-cplx
L-Aspartic acid + Adenosine triphosphate => L-Aspartyl-4-phosphate + ADP; enzyme: aspkinihomoserdehydrogi-cplx
NAD(P)+ + L-Homoserine <= NAD(P)H + L-Aspartate-semialdehyde + Hydrogen ion; enzyme: aspkinihomoserdehydrogi-cplx
L-Aspartic acid + Carbamoylphosphate => Hydrogen ion + Ureidosuccinic acid + Phosphate; enzyme: aspcarbtrans-cplx
Hydrogen ion + L-Aspartic acid => beta-Alanine + Carbon dioxide; enzyme: cplx0-2901
Water + a β-D-glucuronoside => D-Glucuronic acid + an alcohol; enzyme: cplx0-7662
Water + alpha-Lactose => D-Galactose + b-D-Glucose; enzyme: betagalactosid-cplx
L-Isoleucine + Oxoglutaric acid <=> 3-Methyl-2-oxovaleric acid + L-Glutamate; enzyme: branched-chainaminotransfer-cplx